Saponins
Bos taurus, Comparative Toxicogenomics Database, MeSH D012503

Effects on cell and tissue processes:
- Saponins affects regulation of membrane potential, in Pituitary Gland, Cells, Cultured (PMID 7636431)
